Pentetic Acid
Homo sapiens, Comparative Toxicogenomics Database, MeSH D004369

Pentetic Acid results in increased activity of protein:
- CASP3, CASP9 (PMID 17169355)

Interactions in context:
- [Butylated Hydroxytoluene co-treated with Pentetic Acid] inhibits the reaction [2,2'-azobis(2-amidinopropane) results in increased oxidation of APOA1 protein] (PMID 12576517)
- Pentetic Acid inhibits the reaction [2,2'-azobis(2-amidinopropane) results in increased oxidation of APOA1 protein] (PMID 12576517)
- [Butylated Hydroxytoluene co-treated with Pentetic Acid] inhibits the reaction [2,2'-azobis(2-amidinopropane) results in increased oxidation of APOA2 protein] (PMID 12576517)
- Pentetic Acid inhibits the reaction [2,2'-azobis(2-amidinopropane) results in increased oxidation of APOA2 protein] (PMID 12576517)
- Pentetic Acid inhibits the reaction [CP protein results in increased oxidation of 3-carboxy-2,2,5,5-tetramethylpyrrolidin-1-yloxyl] (PMID 22824865)
- Pentetic Acid inhibits the reaction [[Silicon Dioxide co-treated with ferric chloride] results in increased expression of IL1B mRNA] (PMID 28512001)
- Pentetic Acid inhibits the reaction [pyrithione zinc results in increased activity of PARP1 protein] (PMID 21424779)
- Pentetic Acid inhibits the reaction [Copper promotes the reaction [S100A2 protein binds to S100A2 protein]] (PMID 21924240)
- Pentetic Acid inhibits the reaction [S100A2 protein binds to S100A2 protein] (PMID 21924240)
- Pentetic Acid inhibits the reaction [Copper promotes the reaction [S100A4 protein binds to S100A4 protein]] (PMID 21924240)
- Pentetic Acid inhibits the reaction [[Silicon Dioxide co-treated with ferric chloride] results in increased expression of TNF mRNA] (PMID 28512001)
- Pentetic Acid inhibits the reaction [pyrithione zinc results in increased expression of TP53 protein] (PMID 21557991)
- Pentetic Acid inhibits the reaction [pyrithione zinc results in increased phosphorylation of TP53 protein] (PMID 21557991)

Effects on cell and tissue processes:
- Pentetic Acid inhibits the reaction [3,3',4,4',5,5'-hexahydroxystilbene results in decreased cell population proliferation], in Jurkat Cells (PMID 24398169)
- Pentetic Acid inhibits the reaction [Resveratrol analog results in decreased cell population proliferation], in Jurkat Cells (PMID 24398169)
- Pentetic Acid affects the reaction [Glucose promotes the reaction [Copper Sulfate results in increased lipid catabolic process]], in Plasma (PMID 19489629)
- Pentetic Acid promotes the reaction [Copper Sulfate results in increased lipid catabolic process], in Plasma (PMID 19489629)
- Pentetic Acid affects transepithelial transport, in Lung, Cell Line, Tumor (PMID 33132172)
- [Pentetic Acid affects transepithelial transport] which results in increased transport of Americium, in Lung, Cell Line, Tumor (PMID 33132172)
- [Pentetic Acid affects transepithelial transport] which results in increased transport of plutonium citrate, in Lung, Cell Line, Tumor (PMID 33132172)
- [Pentetic Acid affects transepithelial transport] which results in increased transport of plutonium nitrate, in Lung, Cell Line, Tumor (PMID 33132172)
